Arsenic Trioxide
organism not stated, Comparative Toxicogenomics Database, MeSH D000077237

Arsenic Trioxide results in decreased expression of mRNA:
- BCL2, CCNE1 (PMID 19379560)
- GAS1, PTCH1 (PMID 21183792)
- F3 (PMID 11189487)
- KCNH2 (PMID 25395240)
- MMP9 (PMID 16648906)

Arsenic Trioxide results in decreased expression of protein:
- BCL2, BCL2L1 (PMID 12939460)
- CCNE1 (PMID 19379560)
- F3 (PMID 11189487)
- GLI1 (PMID 24094913)
- KCNH2 (PMID 25107562)
- MMP9 (PMID 16648906)

Arsenic Trioxide results in decreased activity of protein:
- NR1H2, NR1H3 (PMID 20339114)
- GSR (PMID 24634002)
- PIN1 (PMID 30093655)

Arsenic Trioxide results in increased expression of:
- ABCC1 (PMID 12646961)
- ITGAM (PMID 11890109)
- TNFSF10 (PMID 14726646)

Arsenic Trioxide results in increased expression of protein:
- CDKN1B, TGFB1 (PMID 19379560)
- BAX (PMID 12939460)

Arsenic Trioxide results in increased activity of protein:
- CASP3 (PMID 10721769)
- CASP8 (PMID 14726646)
- TOP1 (PMID 15178684)

Arsenic Trioxide results in decreased expression of:
- BCL2 (PMID 11890109)
- VEGFA (PMID 25088040)

Arsenic Trioxide results in increased expression of mRNA:
- CDKN1B, TGFB1 (PMID 19379560)

Arsenic Trioxide results in decreased expression of promoter:
- GCLC, GCLM (PMID 20810208)

Arsenic Trioxide results in increased sumoylation of protein:
- HMGA2 (PMID 18413806)
- PML (PMID 21921037)

Arsenic Trioxide results in decreased phosphorylation of protein:
- MTOR, RPS6KB1 (PMID 20299303)

Arsenic Trioxide results in decreased stability of protein mutant form:
- PML, RARA (PMID 32882258)

Arsenic Trioxide results in increased cleavage of protein:
- BID (PMID 14726646)

Arsenic Trioxide affects the localization of protein:
- DAXX (PMID 12595526)

Arsenic Trioxide affects the activity of protein:
- KCNH2 (PMID 14691044)

Arsenic Trioxide results in increased degradation of protein:
- PML (PMID 11413191)

Arsenic Trioxide results in increased oxidation of protein:
- SLC25A5 (PMID 18022205)

Interactions in context:
- ARL6IP5 protein results in increased susceptibility to Arsenic Trioxide (PMID 21847655)
- [Arsenic Trioxide co-treated with Itraconazole] results in decreased expression of BCL2 (PMID 27784375)
- BCL2 protein inhibits the reaction [Arsenic Trioxide results in increased activity of TOP1 protein] (PMID 15178684)
- Arsenic Trioxide results in increased expression of and results in decreased ubiquitination of CAPN1 protein (PMID 40041754)
- CAPN1 protein affects the reaction [Arsenic Trioxide results in decreased expression of KCNH2 protein] (PMID 40041754)
- MALAT1 protein affects the reaction [Arsenic Trioxide results in increased expression of and results in decreased ubiquitination of CAPN1 protein] (PMID 40041754)
- [Arsenic Trioxide co-treated with Itraconazole] results in decreased expression of CCND1 (PMID 27784375)
- MAP2K1 protein promotes the reaction [Arsenic Trioxide results in increased expression of CDKN1A protein] (PMID 21278055)
- Arsenic Trioxide inhibits the reaction [PPM1D protein results in decreased phosphorylation of CHEK2 protein] (PMID 18482988)
- [Arsenic Trioxide affects the localization of DAXX protein] which results in increased activity of NR3C1 protein (PMID 12595526)
- Arsenic Trioxide binds to and results in decreased activity of GLI1 protein (PMID 21183792)
- [Arsenic Trioxide co-treated with Itraconazole] results in decreased expression of GLI1 mRNA (PMID 27784375)
- [Arsenic Trioxide co-treated with Itraconazole] results in decreased expression of GLI1 protein (PMID 27784375)
- Arsenic Trioxide binds to and results in decreased activity of GLI2 protein (PMID 21183792)
- MAP2K1 protein promotes the reaction [Arsenic Trioxide results in increased phosphorylation of GSK3B protein] (PMID 21278055)
- Arsenic Trioxide inhibits the reaction [GSR protein results in increased abundance of Glutathione] (PMID 24634002)
- Arsenic Trioxide inhibits the reaction [GSR protein results in increased oxidation of NADP] (PMID 24634002)
- Arsenic Trioxide inhibits the reaction [GSR protein results in increased reduction of Glutathione Disulfide] (PMID 24634002)
- Arsenic Trioxide promotes the reaction [GSR protein binds to Glutathione Disulfide] (PMID 24634002)
- GSTP1 protein results in decreased abundance of Arsenic Trioxide (PMID 15231573)
- MAP2K1 protein promotes the reaction [Arsenic Trioxide results in decreased phosphorylation of JUN protein] (PMID 21278055)
- Arsenic Trioxide affects the activity of [KCNQ1 protein co-treated with KCNE1 protein] (PMID 14691044)
- Arsenic Trioxide results in decreased expression of and affects the activity of KCNH2 protein (PMID 28768059)
- Catechin inhibits the reaction [Arsenic Trioxide results in decreased expression of and affects the activity of KCNH2 protein] (PMID 28768059)
- MALAT1 protein affects the reaction [Arsenic Trioxide results in decreased expression of KCNH2 protein] (PMID 40041754)
- Resveratrol inhibits the reaction [Arsenic Trioxide results in decreased expression of KCNH2 protein] (PMID 25107562)
- Arsenic Trioxide promotes the reaction [MAPK1 protein results in increased phosphorylation of PML protein] (PMID 15093545)
- Arsenic Trioxide inhibits the reaction [PPM1D protein results in decreased phosphorylation of MAPK14 protein] (PMID 18482988)
- MSI1 protein results in decreased susceptibility to Arsenic Trioxide (PMID 29486283)
- Arsenic Trioxide results in increased phosphorylation of and results in increased activity of MTOR protein (PMID 17121928)
- [Thiostrepton co-treated with Arsenic Trioxide] results in increased cleavage of PARP1 protein (PMID 18297286)
- Acetylcysteine inhibits the reaction [Arsenic Trioxide promotes the reaction [PML protein binds to PML protein]] (PMID 20609355)
- Arsenic Trioxide analog results in increased sumoylation of and results in increased degradation of [PML protein mutant form binds to PML protein mutant form] (PMID 20609355)
- Arsenic Trioxide promotes the reaction [PML protein binds to PML protein] (PMID 20609355)
- Arsenic Trioxide promotes the reaction [PML protein binds to SUMO1 protein] (PMID 11413191)
- Arsenic Trioxide results in increased sumoylation of [PML protein binds to PML protein] (PMID 20609355)
- Ethylmaleimide inhibits the reaction [Arsenic Trioxide promotes the reaction [PML protein binds to PML protein]] (PMID 20609355)
- oxophenylarsine inhibits the reaction [Arsenic Trioxide results in increased sumoylation of and results in increased degradation of [PML protein mutant form binds to PML protein mutant form]] (PMID 20609355)
- Arsenic Trioxide results in increased oxidation of and results in decreased activity of RAC1 protein (PMID 17128987)
- Arsenic Trioxide results in increased phosphorylation of and results in increased activity of RPS6KB1 protein (PMID 17121928)
- Arsenic Trioxide binds to and results in decreased activity of SMO protein (PMID 24094913)
- Caspase Inhibitors inhibits the reaction [Arsenic Trioxide results in increased activity of TOP1 protein] (PMID 15178684)
- Reactive Oxygen Species promotes the reaction [Arsenic Trioxide results in increased activity of TOP1 protein] (PMID 15178684)

Effects on cell and tissue processes:
- Arsenic Trioxide results in increased apoptotic DNA fragmentation (PMID 15178684)
- TOP1 protein affects the reaction [Arsenic Trioxide results in increased apoptotic DNA fragmentation] (PMID 15178684)
- Arsenic Trioxide results in increased apoptotic process, in Cell Line, Tumor (PMID 12181429)
- Arsenic Trioxide results in increased apoptotic process, in Esophagus (PMID 10639594)
- Arsenic Trioxide results in increased apoptotic process, in Bone Marrow (PMID 11299786)
- Arsenic Trioxide results in increased apoptotic process, in Cells (PMID 11798639)
- Arsenic Trioxide results in increased apoptotic process, in Ovary, Cell Line, Tumor (PMID 16174238)
- Arsenic Trioxide results in increased apoptotic process, in Blood, T-Lymphocytes (PMID 12939460)
- Arsenic Trioxide results in increased apoptotic process, in Myeloid Cells (PMID 14726646)
- Arsenic Trioxide results in increased apoptotic process (PMID 15178684, 17121928)
- [Arsenic Trioxide results in increased oxidation of SLC25A5 protein] which results in increased apoptotic process (PMID 18022205)
- BCL2 protein inhibits the reaction [Arsenic Trioxide results in increased apoptotic process], in Blood, T-Lymphocytes (PMID 12939460)
- Caspase Inhibitors inhibits the reaction [Arsenic Trioxide results in increased apoptotic process] (PMID 15178684)
- Glutathione inhibits the reaction [Arsenic Trioxide results in increased apoptotic process], in Blood, T-Lymphocytes (PMID 12939460)
- GSTP1 protein inhibits the reaction [Arsenic Trioxide results in increased apoptotic process], in Lymphoid Tissue, Cell Line, Tumor (PMID 15231573)
- MSI1 protein inhibits the reaction [Arsenic Trioxide results in increased apoptotic process], in Brain, Cell Line, Tumor (PMID 29486283)
- MTOR protein affects the reaction [Arsenic Trioxide results in increased apoptotic process] (PMID 17121928)
- Arsenic Trioxide results in decreased cell cycle (PMID 14726646)
- Arsenic Trioxide results in increased cell death, in Blood Cells (PMID 10070961)
- BCL2 protein inhibits the reaction [Arsenic Trioxide results in increased cell death] (PMID 16007134)
- Arsenic Trioxide results in increased cell differentiation, in Blood Cells (PMID 16330421)
- Oxygen deficiency inhibits the reaction [Arsenic Trioxide results in decreased cell differentiation], in Blood Cells (PMID 16330421)
- Oxygen deficiency inhibits the reaction [Arsenic Trioxide results in increased cell differentiation], in Blood Cells (PMID 16330421)
- MSI1 protein inhibits the reaction [Arsenic Trioxide results in decreased cell growth], in Brain, Cell Line, Tumor (PMID 29486283)
- Acetylcysteine inhibits the reaction [Thiostrepton promotes the reaction [Arsenic Trioxide results in decreased cell population proliferation]], in Cell Line, Tumor (PMID 18297286)
- Arsenic Trioxide results in decreased cell population proliferation, in Ovary, Cell Line, Tumor (PMID 16174238)
- Arsenic Trioxide results in decreased cell population proliferation, in Cell Line, Tumor (PMID 18297286)
- Arsenic Trioxide results in decreased cell population proliferation, in Blood Cells (PMID 16330421)
- [paricalcitol co-treated with Arsenic Trioxide] results in decreased cell population proliferation, in Bone Marrow, Myeloid Cells, Cell Line, Tumor (PMID 15781666)
- Thiostrepton promotes the reaction [Arsenic Trioxide results in decreased cell population proliferation], in Cell Line, Tumor (PMID 18297286)
- Arsenic Trioxide results in increased DNA topoisomerase type II (double strand cut, ATP-hydrolyzing) complex (PMID 15178684)
- BCL2 protein inhibits the reaction [Arsenic Trioxide results in increased DNA topoisomerase type II (double strand cut, ATP-hydrolyzing) complex] (PMID 15178684)
- Caspase Inhibitors inhibits the reaction [Arsenic Trioxide results in increased DNA topoisomerase type II (double strand cut, ATP-hydrolyzing) complex] (PMID 15178684)
- Reactive Oxygen Species promotes the reaction [Arsenic Trioxide results in increased DNA topoisomerase type II (double strand cut, ATP-hydrolyzing) complex] (PMID 15178684)
- Arsenic Trioxide affects epigenetic regulation of gene expression, in Granulocyte Precursor Cells, Tumor Cells, Cultured (PMID 32882258)
- Arsenic Trioxide results in increased negative regulation of intracellular signal transduction, in Cell Line, Tumor (PMID 24094913)
- Arsenic Trioxide results in increased positive regulation of apoptotic process, in Cell Line, Tumor (PMID 24094913)
- 2-(4-morpholinyl)-8-phenyl-4H-1-benzopyran-4-one promotes the reaction [Arsenic Trioxide affects positive regulation of cell population proliferation], in Myeloid Progenitor Cells, Cell Line, Tumor (PMID 26062301)
- Arsenic Trioxide affects positive regulation of cell population proliferation, in Myeloid Progenitor Cells, Cell Line, Tumor (PMID 26062301)
- Arsenic Trioxide affects positive regulation of cellular response to oxidative stress, in Heart (PMID 23664956)
- Arsenic Trioxide results in increased protein sumoylation (PMID 18413806)
- [Thiostrepton co-treated with Arsenic Trioxide] results in increased reactive oxygen species metabolic process, in Cell Line, Tumor (PMID 18297286)
- Arsenic Trioxide affects regulation of mitochondrial membrane potential (PMID 14726646)
- Arsenic Trioxide results in decreased regulation of mitochondrial membrane potential, in Blood, T-Lymphocytes (PMID 12939460)
- BCL2 protein inhibits the reaction [Arsenic Trioxide results in decreased regulation of mitochondrial membrane potential], in Blood, T-Lymphocytes (PMID 12939460)
- Arsenic Trioxide results in increased release of cytochrome c from mitochondria, in Mitochondria (PMID 16132712)
- Calcium affects the reaction [Arsenic Trioxide results in increased release of cytochrome c from mitochondria], in Mitochondria (PMID 16132712)
- Arsenic Trioxide results in increased response to oxidative stress, in Blood, T-Lymphocytes (PMID 12939460)
- [Arsenic Trioxide affects the localization of MSI1 protein] which results in increased stress granule assembly, in Brain, Cell Line, Tumor (PMID 29486283)
